UVRAG-BECN1-PIK3C3
Signalling relations curated in SPIKE. Organism: Homo sapiens.
signalling checkpoint for autophagy

- Complex with members: BECN1, PIK3C3, UVRAG
- Upstream: BCL2 inhibits (-) UVRAG-BECN1-PIK3C3 by physical interaction, acting on BECN1 [Liang 2006, PMID 16799551]